Relations of Homo sapiens IL21R in Comparative Toxicogenomics Database, through Pathway Commons

IL21R is affected by 4,4'-sulfonyldiphenol [PMID 33476716]; N-Nitrosopyrrolidine [PMID 32234424]; aflatoxin B1 [PMID 30157460, 32234424]; benzene [PMID 19162166]; benzo[a]pyrene [PMID 27901495, 32234424, 32417428]; bisphenol A [PMID 31601247]; butanal [PMID 26079696]; caffeic acid [PMID 19442820]; cyclosporin A [PMID 20106945, 21632981, 25562108, 27989131]; dexamethasone [PMID 25047013]; ethyl methanesulfonate [PMID 23649840]; formaldehyde [PMID 23649840]; fulvestrant [PMID 31601247]; methotrexate [PMID 24449571]; nickel atom [PMID 25583101]; perfluorooctanoic acid [PMID 36326898]; propanal [PMID 26079696]; silicon dioxide [PMID 25895662]; sodium arsenite [PMID 29301061]; thapsigargin; valproic acid [PMID 29154799].